Pathway figure: Roadmap of RANKL/RANK Pathway in Cancer
Paper: The Roadmap of RANKL/RANK Pathway in Cancer. Sandra Casimiro, et al. Cells. 2021 Aug;10(8):1978. PMC8393235, F3

Caption: The role of RANKL/RANK signaling in the breast spans from physiologic development to breast cancer (BCa). RANKL expression in mammary epithelial cells is regulated by progesterone (Pg)-activated receptors and activates RANK in RANK-expressing luminal and basal cells, promoting proliferation, differentiation, migration, and survival. Expansion of mammary stem cells is associated with carcinogenesis. In BCa cells, RANKL-RANK signaling pathway is associated with aggressiveness features independently of subtype, including epithelial-to-mesenchymal transition (EMT), stemness, migration, metastases and therapy resistance.
